Relations of Homo sapiens LINC02273 in Comparative Toxicogenomics Database, through Pathway Commons

LINC02273 is affected by Delta(9)-tetrahydrocannabinol [PMID 32103029]; S-(1,2-dichlorovinyl)-L-cysteine [PMID 35811015]; diuron [PMID 35967413]; lipopolysaccharide [PMID 35811015]; sodium arsenite [PMID 29301061].